RHEA:22812: methylenetetrahydrofolate dehydrogenase (NADP(+)) (part 1 of 3)

Enzyme classification: EC 1.5.1.5, methylenetetrahydrofolate dehydrogenase (NADP(+))
Equation: (6R)-5,10-methylene-5,6,7,8-tetrahydrofolate + NADP(+) = (6R)-5,10-methenyltetrahydrofolate + NADPH
Left side:
- (6R)-5,10-methylene-5,6,7,8-tetrahydrofolate [(6R)-5,10-methylenetetrahydrofolate(2−)]: CHEBI:15636; formula C20H21N7O6, charge -2; SMILES Nc1nc2c(c(=O)[nH]1)N1CN(c3ccc(C(=O)N[C@@H](CCC(=O)[O-])C(=O)[O-])cc3)C[C@H]1CN2
- NADP(+) [NADP(3−)]: CHEBI:58349; formula C21H25N7O17P3, charge -3; SMILES NC(=O)c1ccc[n+]([C@@H]2O[C@H](COP(=O)([O-])OP(=O)([O-])OC[C@H]3O[C@@H](n4cnc5c(N)ncnc54)[C@H](OP(=O)([O-])[O-])[C@@H]3O)[C@@H](O)[C@H]2O)c1
Right side:
- (6R)-5,10-methenyltetrahydrofolate: CHEBI:57455; formula C20H20N7O6, charge -1; SMILES Nc1nc2c(c(=O)[nH]1)[N+]1=CN(c3ccc(C(=O)N[C@@H](CCC(=O)[O-])C(=O)[O-])cc3)C[C@H]1CN2
- NADPH [NADPH(4−)]: CHEBI:57783; formula C21H26N7O17P3, charge -4; SMILES NC(=O)C1=CN([C@@H]2O[C@H](COP(=O)([O-])OP(=O)([O-])OC[C@H]3O[C@@H](n4cnc5c(N)ncnc54)[C@H](OP(=O)([O-])[O-])[C@@H]3O)[C@@H](O)[C@H]2O)C=CC1
Reaction SMILES (left to right): [H][C@]12CNC3=C(C(=O)NC(N)=N3)N1CN(C1=CC=C(C(=O)N[C@@H](CCC(=O)[O-])C(=O)[O-])C=C1)C2.NC(=O)C1=CC=C[N+]([C@@H]2O[C@H](COP(=O)([O-])OP(=O)([O-])OC[C@H]3O[C@@H](N4C=NC5=C4N=CN=C5N)[C@H](OP(=O)([O-])[O-])[C@@H]3O)[C@@H](O)[C@H]2O)=C1>>[H][C@]12CNC3=C(C(=O)NC(N)=N3)/[N+]1=C/N(C1=CC=C(C(=O)N[C@@H](CCC(=O)[O-])C(=O)[O-])C=C1)C2.NC(=O)C1=CN([C@@H]2O[C@H](COP(=O)([O-])OP(=O)([O-])OC[C@H]3O[C@@H](N4C=NC5=C4N=CN=C5N)[C@H](OP(=O)([O-])[O-])[C@@H]3O)[C@@H](O)[C@H]2O)C=CC1
Status: approved, chemically balanced.
Gene Ontology function: GO:0004488 methylenetetrahydrofolate dehydrogenase (NADP+) activity
Cross-references: EcoCyc METHYLENETHFDEHYDROG-NADP-RXN; MetaCyc METHYLENETHFDEHYDROG-NADP-RXN; KEGG R01220

Enzymes curated in Swiss-Prot (818 proteins, 769 organisms):
- Homo sapiens (Human): MTHFD1, C-1-tetrahydrofolate synthase, cytoplasmic (P11586; physiological direction left-to-right; experimental; PMID:10828945, PMID:18767138, PMID:1881876); MTHFD2L, Bifunctional methylenetetrahydrofolate dehydrogenase/cyclohydrolase 2, mitochondrial (Q9H903; by similarity)
- Methylorubrum extorquens (strain ATCC 14718 / DSM 1338 / JCM 2805 / NCIMB 9133 / AM1) (Methylobacterium extorquens): mtdA, Bifunctional protein MdtA (P55818; experimental; PMID:8144463, PMID:9765566)
- Mus musculus (Mouse): Mthfd2l, Bifunctional methylenetetrahydrofolate dehydrogenase/cyclohydrolase 2, mitochondrial (D3YZG8; by similarity); Mthfd1, C-1-tetrahydrofolate synthase, cytoplasmic (Q922D8; experimental; PMID:15611115)
- Pseudomonas aeruginosa (strain ATCC 15692 / DSM 22644 / CIP 104116 / JCM 14847 / LMG 12228 / 1C / PRS 101 / PAO1): folD, Bifunctional protein FolD (Q9I2U6; experimental; PMID:22558288)
- Rattus norvegicus (Rat): Mthfd2l, Bifunctional methylenetetrahydrofolate dehydrogenase/cyclohydrolase 2, mitochondrial (D3ZUA0; experimental; PMID:21163947, PMID:24733394); Mthfd1, C-1-tetrahydrofolate synthase, cytoplasmic (P27653; by similarity)
- Saccharomyces cerevisiae (strain ATCC 204508 / S288c) (Baker's yeast): ADE3, C-1-tetrahydrofolate synthase, cytoplasmic (P07245; physiological direction left-to-right and right-to-left; experimental; PMID:3514599, PMID:8464869); MIS1, C-1-tetrahydrofolate synthase, mitochondrial (P09440; physiological direction left-to-right and right-to-left; experimental; PMID:3528153)
- Acaryochloris marina (strain MBIC 11017): folD, Bifunctional protein FolD (B0C3J3; by sequence model)
- Acetivibrio thermocellus (strain ATCC 27405 / DSM 1237 / JCM 9322 / NBRC 103400 / NCIMB 10682 / NRRL B-4536 / VPI 7372) (Clostridium thermocellum): folD, Bifunctional protein FolD (A3DEE6; by sequence model)
- Acholeplasma laidlawii (strain PG-8A): folD, Bifunctional protein FolD (A9NE96; by sequence model)
- Acidiphilium cryptum (strain JF-5): folD, Bifunctional protein FolD (A5G1W5; by sequence model)
- Acidithiobacillus ferrooxidans (strain ATCC 23270 / DSM 14882 / CIP 104768 / NCIMB 8455) (Ferrobacillus ferrooxidans (strain ATCC 23270)): folD, Bifunctional protein FolD (B7JBX9; by sequence model)
- Acidithiobacillus ferrooxidans (strain ATCC 53993 / BNL-5-31) (Leptospirillum ferrooxidans (ATCC 53993)): folD, Bifunctional protein FolD (B5EJA0; by sequence model)
- Acidobacterium capsulatum (strain ATCC 51196 / DSM 11244 / BCRC 80197 / JCM 7670 / NBRC 15755 / NCIMB 13165 / 161): folD, Bifunctional protein FolD (C1F683; by sequence model)
- Acidothermus cellulolyticus (strain ATCC 43068 / DSM 8971 / 11B): folD, Bifunctional protein FolD (A0LRU9; by sequence model)
- Acidovorax ebreus (strain TPSY) (Diaphorobacter sp. (strain TPSY)): folD, Bifunctional protein FolD (B9MIU6; by sequence model)
- Acidovorax sp. (strain JS42): folD, Bifunctional protein FolD (A1W7S2; by sequence model)
- Acinetobacter baumannii (strain ATCC 17978 / DSM 105126 / CIP 53.77 / LMG 1025 / NCDC KC755 / 5377): folD, Bifunctional protein FolD (A3M846; by sequence model)
- Acinetobacter baylyi (strain ATCC 33305 / BD413 / ADP1): folD2, Bifunctional protein FolD 2 (Q6F8N7; by sequence model); folD1, Bifunctional protein FolD 1 (Q6F9E6; by sequence model)
- Actinobacillus pleuropneumoniae serotype 3 (strain JL03): folD, Bifunctional protein FolD (B0BPI2; by sequence model)
- Actinobacillus pleuropneumoniae serotype 5b (strain L20): folD, Bifunctional protein FolD (A3N0Q7; by sequence model)
- Actinobacillus pleuropneumoniae serotype 7 (strain AP76): folD, Bifunctional protein FolD (B3GXP3; by sequence model)
- Actinobacillus succinogenes (strain ATCC 55618 / DSM 22257 / CCUG 43843 / 130Z): folD, Bifunctional protein FolD (A6VMD8; by sequence model)
- Aeromonas hydrophila subsp. hydrophila (strain ATCC 7966 / DSM 30187 / BCRC 13018 / CCUG 14551 / JCM 1027 / KCTC 2358 / NCIMB 9240 / NCTC 8049): folD, Bifunctional protein FolD (A0KJD4; by sequence model)
- Aeromonas salmonicida (strain A449): folD, Bifunctional protein FolD (A4SNM0; by sequence model)
- Afipia carboxidovorans (strain ATCC 49405 / DSM 1227 / KCTC 32145 / OM5) (Oligotropha carboxidovorans): folD, Bifunctional protein FolD (B6JAU5; by sequence model)
- Agathobacter rectalis (strain ATCC 33656 / DSM 3377 / JCM 17463 / KCTC 5835 / VPI 0990) (Eubacterium rectale): folD, Bifunctional protein FolD (C4ZBG7; by sequence model)
- Agrobacterium fabrum (strain C58 / ATCC 33970) (Agrobacterium tumefaciens (strain C58)): folD, Bifunctional protein FolD (Q8UHU0; by sequence model)
- Akkermansia muciniphila (strain ATCC BAA-835 / DSM 22959 / JCM 33894 / BCRC 81048 / CCUG 64013 / CIP 107961 / Muc): folD, Bifunctional protein FolD (B2UM17; by sequence model)
- Albidiferax ferrireducens (strain ATCC BAA-621 / DSM 15236 / T118) (Rhodoferax ferrireducens): folD, Bifunctional protein FolD (Q21WC0; by sequence model)
- Alcanivorax borkumensis (strain ATCC 700651 / DSM 11573 / NCIMB 13689 / SK2): folD, Bifunctional protein FolD (Q0VQ92; by sequence model)
- Aliarcobacter butzleri (strain RM4018) (Arcobacter butzleri): folD, Bifunctional protein FolD (A8ESH8; by sequence model)
- Aliivibrio fischeri (strain ATCC 700601 / ES114) (Vibrio fischeri): folD, Bifunctional protein FolD (Q5E3Y1; by sequence model)
- Aliivibrio fischeri (strain MJ11) (Vibrio fischeri): folD, Bifunctional protein FolD (B5FG69; by sequence model)
- Aliivibrio salmonicida (strain LFI1238) (Vibrio salmonicida (strain LFI1238)): folD, Bifunctional protein FolD (B6EIM4; by sequence model)
- Alkalilimnicola ehrlichii (strain ATCC BAA-1101 / DSM 17681 / MLHE-1): folD, Bifunctional protein FolD (Q0AB42; by sequence model)
- Alkaliphilus metalliredigens (strain QYMF): folD, Bifunctional protein FolD (A6TPR4; by sequence model)
- Alkaliphilus oremlandii (strain OhILAs) (Clostridium oremlandii (strain OhILAs)): folD, Bifunctional protein FolD (A8MKZ5; by sequence model)
- Alteromonas mediterranea (strain DSM 17117 / CIP 110805 / LMG 28347 / Deep ecotype): folD, Bifunctional protein FolD (B4RV70; by sequence model)
- Amoebophilus asiaticus (strain 5a2): folD, Bifunctional protein FolD (B3ESU1; by sequence model)
- Anaeromyxobacter dehalogenans (strain 2CP-C): folD, Bifunctional protein FolD (Q2IQE1; by sequence model)
- Anaeromyxobacter sp. (strain Fw109-5): folD, Bifunctional protein FolD (A7HDC5; by sequence model)
- Anaplasma marginale (strain St. Maries): folD, Bifunctional protein FolD (Q5PBL6; by sequence model)
- Anaplasma phagocytophilum (strain HZ): folD, Bifunctional protein FolD (Q2GLF2; by sequence model)
- Anoxybacillus flavithermus (strain DSM 21510 / WK1): folD, Bifunctional protein FolD (B7GHF9; by sequence model)
- Aquifex aeolicus (strain VF5): folD, Bifunctional protein FolD (O67736; by sequence model)
- Arabidopsis thaliana (Mouse-ear cress): FOLD1, Bifunctional protein FolD 1, mitochondrial (A2RVV7); FOLD3, Bifunctional protein FolD 3, chloroplastic (O65269); FOLD4, Bifunctional protein FolD 4, chloroplastic (O65271); FOLD2, Bifunctional protein FolD 2 (Q9LHH7)
- Aromatoleum aromaticum (strain DSM 19018 / LMG 30748 / EbN1) (Azoarcus sp. (strain EbN1)): folD, Bifunctional protein FolD (Q5P922; by sequence model)
- Arthrobacter globiformis: folD, Bifunctional protein FolD (Q9AGP6; by sequence model)
- Arthrobacter sp. (strain FB24): folD, Bifunctional protein FolD (A0JTZ0; by sequence model)
- Azoarcus olearius: folD, Bifunctional protein FolD (A1K589; by sequence model)
- Azobacteroides pseudotrichonymphae genomovar. CFP2: folD, Bifunctional protein FolD (B6YRQ9; by sequence model)
- Azorhizobium caulinodans (strain ATCC 43989 / DSM 5975 / JCM 20966 / LMG 6465 / NBRC 14845 / NCIMB 13405 / ORS 571): folD, Bifunctional protein FolD (A8I5P5; by sequence model)
- Azotobacter vinelandii (strain DJ / ATCC BAA-1303): folD, Bifunctional protein FolD (C1DHE7; by sequence model)
- Bacillus anthracis: folD, Bifunctional protein FolD (Q81M50; by sequence model)
- Bacillus anthracis (strain A0248): folD, Bifunctional protein FolD (C3P7W0; by sequence model)
- Bacillus anthracis (strain CDC 684 / NRRL 3495): folD, Bifunctional protein FolD (C3LJV5; by sequence model)
- Bacillus cereus (strain 03BB102): folD, Bifunctional protein FolD (C1ERQ4; by sequence model)
- Bacillus cereus (strain AH187): folD, Bifunctional protein FolD (B7HNU4; by sequence model)
- Bacillus cereus (strain AH820): folD, Bifunctional protein FolD (B7JM32; by sequence model)
- Bacillus cereus (strain ATCC 10987 / NRS 248): folD, Bifunctional protein FolD (Q731B2; by sequence model)
- Bacillus cereus (strain ATCC 14579 / DSM 31 / CCUG 7414 / JCM 2152 / NBRC 15305 / NCIMB 9373 / NCTC 2599 / NRRL B-3711): folD, Bifunctional protein FolD (Q818R5; by sequence model)
- Bacillus cereus (strain B4264): folD, Bifunctional protein FolD (B7HB52; by sequence model)
- Bacillus cereus (strain G9842): folD, Bifunctional protein FolD (B7IXH2; by sequence model)
- Bacillus cereus (strain Q1): folD, Bifunctional protein FolD (B9IXH4; by sequence model)
- Bacillus cereus (strain ZK / E33L): folD, Bifunctional protein FolD (Q635A3; by sequence model)
- Bacillus cytotoxicus (strain DSM 22905 / CIP 110041 / 391-98 / NVH 391-98): folD, Bifunctional protein FolD (A7GSJ9; by sequence model)
- Bacillus licheniformis (strain ATCC 14580 / DSM 13 / JCM 2505 / CCUG 7422 / NBRC 12200 / NCIMB 9375 / NCTC 10341 / NRRL NRS-1264 / Gibson 46): folD, Bifunctional protein FolD (Q65HI8; by sequence model)
- Bacillus mycoides (strain KBAB4) (Bacillus weihenstephanensis): folD, Bifunctional protein FolD (A9VGW3; by sequence model)
- Bacillus pumilus (strain SAFR-032): folD, Bifunctional protein FolD (A8FF15; by sequence model)
- Bacillus subtilis (strain 168): folD, Bifunctional protein FolD (P54382; by sequence model)
- Bacillus thuringiensis (strain Al Hakam): folD, Bifunctional protein FolD (A0RIH3; by sequence model)
- Bacillus thuringiensis subsp. konkukian (strain 97-27): folD, Bifunctional protein FolD (Q6HDY4; by sequence model)
- Bacillus velezensis (strain DSM 23117 / BGSC 10A6 / LMG 26770 / FZB42) (Bacillus amyloliquefaciens subsp. plantarum): folD, Bifunctional protein FolD (A7Z6J9; by sequence model)
- Bacteroides fragilis (strain ATCC 25285 / DSM 2151 / CCUG 4856 / JCM 11019 / LMG 10263 / NCTC 9343 / Onslow / VPI 2553 / EN-2): folD, Bifunctional protein FolD (Q5LAX0; by sequence model)
- Bacteroides fragilis (strain YCH46): folD, Bifunctional protein FolD (Q64RB7; by sequence model)
- Bacteroides thetaiotaomicron (strain ATCC 29148 / DSM 2079 / JCM 5827 / CCUG 10774 / NCTC 10582 / VPI-5482 / E50): folD, Bifunctional protein FolD (Q8A7B8; by sequence model)
- Bartonella bacilliformis (strain ATCC 35685 / KC583 / Herrer 020/F12,63): folD, Bifunctional protein FolD (A1URL6; by sequence model)
- Bartonella henselae (strain ATCC 49882 / DSM 28221 / CCUG 30454 / Houston 1) (Rochalimaea henselae): folD, Bifunctional protein FolD (Q6G4F1; by sequence model)
- Bartonella quintana (strain Toulouse) (Rochalimaea quintana): folD, Bifunctional protein FolD (Q6G0I9; by sequence model)
- Bartonella tribocorum (strain DSM 28219 / CCUG 45778 / CIP 105476 / IBS 506): folD, Bifunctional protein FolD (A9IQD2; by sequence model)
- Baumannia cicadellinicola subsp. Homalodisca coagulata: folD, Bifunctional protein FolD (Q1LTX1; by sequence model)
- Bdellovibrio bacteriovorus (strain ATCC 15356 / DSM 50701 / NCIMB 9529 / HD100): folD, Bifunctional protein FolD (Q6MI74; by sequence model)
- Bifidobacterium adolescentis (strain ATCC 15703 / DSM 20083 / NCTC 11814 / E194a): folD, Bifunctional protein FolD (A1A171; by sequence model)
- Bifidobacterium animalis subsp. lactis (strain AD011): folD, Bifunctional protein FolD (B8DUV2; by sequence model)
- Bifidobacterium longum (strain DJO10A): folD, Bifunctional protein FolD (B3DSS3; by sequence model)
- Bifidobacterium longum (strain NCC 2705): folD, Bifunctional protein FolD (Q8G5L6; by sequence model)
- Bifidobacterium longum subsp. infantis (strain ATCC 15697 / DSM 20088 / JCM 1222 / NCTC 11817 / S12): folD, Bifunctional protein FolD (B7GT00; by sequence model)
- Blochmanniella floridana: folD, Bifunctional protein FolD (Q7VRB3; by sequence model)
- Blochmanniella pennsylvanica (strain BPEN): folD, Bifunctional protein FolD (Q493A0; by sequence model)
- Bordetella avium (strain 197N): folD, Bifunctional protein FolD (Q2L1G0; by sequence model)
- Bordetella bronchiseptica (strain ATCC BAA-588 / NCTC 13252 / RB50) (Alcaligenes bronchisepticus): folD, Bifunctional protein FolD (Q7WJG1; by sequence model)
- Bordetella parapertussis (strain 12822 / ATCC BAA-587 / NCTC 13253): folD2, Bifunctional protein FolD 2 (Q7W4Z7; by sequence model); folD1, Bifunctional protein FolD 1 (Q7WAC0; by sequence model)
- Bordetella pertussis (strain Tohama I / ATCC BAA-589 / NCTC 13251): folD2, Bifunctional protein FolD 2 (Q7VVW3; by sequence model); folD1, Bifunctional protein FolD 1 (Q7VZC8; by sequence model)
- Bordetella petrii (strain ATCC BAA-461 / DSM 12804 / CCUG 43448 / CIP 107267 / Se-1111R): folD, Bifunctional protein FolD (A9ISZ5; by sequence model)
- Borrelia garinii subsp. bavariensis (strain ATCC BAA-2496 / DSM 23469 / PBi) (Borreliella bavariensis): folD, Bifunctional protein FolD (Q662Y6; by sequence model)
- Borreliella afzelii (strain PKo) (Borrelia afzelii): folD, Bifunctional protein FolD (Q0SPD8; by sequence model)
- Borreliella burgdorferi (strain ATCC 35210 / DSM 4680 / CIP 102532 / B31) (Borrelia burgdorferi): folD, Bifunctional protein FolD (O51057; by sequence model)
- Borreliella burgdorferi (strain ZS7) (Borrelia burgdorferi): folD, Bifunctional protein FolD (B7J0W5; by sequence model)
- Brachyspira hyodysenteriae (strain ATCC 49526 / WA1): folD, Bifunctional protein FolD (C0R292; by sequence model)
- Bradyrhizobium diazoefficiens (strain JCM 10833 / BCRC 13528 / IAM 13628 / NBRC 14792 / USDA 110): folD, Bifunctional protein FolD (Q89WX9; by sequence model)
- Bradyrhizobium sp. (strain BTAi1 / ATCC BAA-1182): folD, Bifunctional protein FolD (A5E8S0; by sequence model)
- Bradyrhizobium sp. (strain ORS 278): folD, Bifunctional protein FolD (A4YK09; by sequence model)
- Brevibacillus brevis (strain 47 / JCM 6285 / NBRC 100599): folD, Bifunctional protein FolD (C0ZC05; by sequence model)
- Brucella abortus (strain 2308): folD, Bifunctional protein FolD (Q2YL33; by sequence model)
- Brucella abortus (strain S19): folD, Bifunctional protein FolD (B2SAP4; by sequence model)
- Brucella abortus biovar 1 (strain 9-941): folD, Bifunctional protein FolD (Q578R0; by sequence model)
- Brucella anthropi (strain ATCC 49188 / DSM 6882 / CCUG 24695 / JCM 21032 / LMG 3331 / NBRC 15819 / NCTC 12168 / Alc 37) (Ochrobactrum anthropi): folD, Bifunctional protein FolD (A6X610; by sequence model)
- Brucella canis (strain ATCC 23365 / NCTC 10854 / RM-666): folD, Bifunctional protein FolD (A9MC67; by sequence model)
- Brucella melitensis biotype 1 (strain ATCC 23456 / CCUG 17765 / NCTC 10094 / 16M): folD, Bifunctional protein FolD (Q8YCL8; by sequence model)
- Brucella melitensis biotype 2 (strain ATCC 23457): folD, Bifunctional protein FolD (C0RLT3; by sequence model)
- Brucella ovis (strain ATCC 25840 / 63/290 / NCTC 10512): folD, Bifunctional protein FolD (A5VV73; by sequence model)
- Brucella suis (strain ATCC 23445 / NCTC 10510): folD, Bifunctional protein FolD (A9WZ75; by sequence model)
- Brucella suis biovar 1 (strain 1330): folD, Bifunctional protein FolD (Q8FVP6; by sequence model)
- Buchnera aphidicola subsp. Acyrthosiphon pisum (strain APS) (Acyrthosiphon pisum symbiotic bacterium): folD, Bifunctional protein FolD (P57557; by sequence model)
- Buchnera aphidicola subsp. Baizongia pistaciae (strain Bp): folD, Bifunctional protein FolD (Q89A92; by sequence model)
- Buchnera aphidicola subsp. Cinara cedri (strain Cc): folD, Bifunctional protein FolD (Q057D7; by sequence model)
- Buchnera aphidicola subsp. Schizaphis graminum (strain Sg): folD, Bifunctional protein FolD (Q8K979; by sequence model)
- Burkholderia ambifaria (strain ATCC BAA-244 / DSM 16087 / CCUG 44356 / LMG 19182 / AMMD) (Burkholderia cepacia (strain AMMD)): folD, Bifunctional protein FolD (Q0BDP0; by sequence model)
- Burkholderia ambifaria (strain MC40-6): folD, Bifunctional protein FolD (B1YT42; by sequence model)
- Burkholderia cenocepacia (strain ATCC BAA-245 / DSM 16553 / LMG 16656 / NCTC 13227 / J2315 / CF5610) (Burkholderia cepacia (strain J2315)): folD, Bifunctional protein FolD (B4EDU1; by sequence model)
- Burkholderia cenocepacia (strain HI2424): folD, Bifunctional protein FolD (A0K8R4; by sequence model)
- Burkholderia lata (strain ATCC 17760 / DSM 23089 / LMG 22485 / NCIMB 9086 / R18194 / 383): folD, Bifunctional protein FolD (Q39ES6; by sequence model)
- Burkholderia mallei (strain ATCC 23344): folD, Bifunctional protein FolD (Q62IX5; by sequence model)
- Burkholderia mallei (strain NCTC 10229): folD, Bifunctional protein FolD (A2SAQ8; by sequence model)
- Burkholderia mallei (strain NCTC 10247): folD, Bifunctional protein FolD (A3MLB7; by sequence model)
- Burkholderia mallei (strain SAVP1): folD, Bifunctional protein FolD (A1V5P2; by sequence model)
- Burkholderia multivorans (strain ATCC 17616 / 249): folD, Bifunctional protein FolD (A9AGS9; by sequence model)
- Burkholderia orbicola (strain AU 1054): folD, Bifunctional protein FolD (Q1BHV3; by sequence model)
- Burkholderia orbicola (strain MC0-3): folD, Bifunctional protein FolD (B1JV19; by sequence model)
- Burkholderia pseudomallei (strain 1106a): folD, Bifunctional protein FolD (A3NX53; by sequence model)
- Burkholderia pseudomallei (strain 1710b): folD, Bifunctional protein FolD (Q3JQL8; by sequence model)
- Burkholderia pseudomallei (strain 668): folD, Bifunctional protein FolD (A3NBC0; by sequence model)
- Burkholderia pseudomallei (strain K96243): folD, Bifunctional protein FolD (Q63SL6; by sequence model)
- Burkholderia thailandensis (strain ATCC 700388 / DSM 13276 / CCUG 48851 / CIP 106301 / E264): folD, Bifunctional protein FolD (Q2SXF8; by sequence model)
- Burkholderia vietnamiensis (strain G4 / LMG 22486) (Burkholderia cepacia (strain R1808)): folD, Bifunctional protein FolD (A4JG19; by sequence model)
- Caldanaerobacter subterraneus subsp. tengcongensis (strain DSM 15242 / JCM 11007 / NBRC 100824 / MB4) (Thermoanaerobacter tengcongensis): folD, Bifunctional protein FolD (Q8RAD0; by sequence model)
- Caldicellulosiruptor saccharolyticus (strain ATCC 43494 / DSM 8903 / Tp8T 6331): folD, Bifunctional protein FolD (A4XLE0; by sequence model)
- Callithrix jacchus (White-tufted-ear marmoset) (Simia Jacchus): MTHFD2L, Bifunctional methylenetetrahydrofolate dehydrogenase/cyclohydrolase 2, mitochondrial (F6ZFR0; by similarity)
- Campylobacter concisus (strain 13826): folD, Bifunctional protein FolD (A7ZCH3; by sequence model)
- Campylobacter curvus (strain 525.92): folD, Bifunctional protein FolD (A7GXK2; by sequence model)
- Campylobacter fetus subsp. fetus (strain 82-40): folD, Bifunctional protein FolD (A0RQ49; by sequence model)
- Campylobacter hominis (strain ATCC BAA-381 / DSM 21671 / CCUG 45161 / LMG 19568 / NCTC 13146 / CH001A): folD, Bifunctional protein FolD (A7I254; by sequence model)
- Campylobacter jejuni (strain RM1221): folD, Bifunctional protein FolD (Q5HUU1; by sequence model)
- Campylobacter jejuni subsp. doylei (strain ATCC BAA-1458 / RM4099 / 269.97): folD, Bifunctional protein FolD (A7H3N3; by sequence model)
- Campylobacter jejuni subsp. jejuni serotype O:2 (strain ATCC 700819 / NCTC 11168): folD, Bifunctional protein FolD (Q0PA35; by sequence model)
- Campylobacter jejuni subsp. jejuni serotype O:23/36 (strain 81-176): folD, Bifunctional protein FolD (A1VZJ8; by sequence model)
- Campylobacter jejuni subsp. jejuni serotype O:6 (strain 81116 / NCTC 11828): folD, Bifunctional protein FolD (A8FLR4; by sequence model)
- Carboxydothermus hydrogenoformans (strain ATCC BAA-161 / DSM 6008 / Z-2901): folD, Bifunctional protein FolD (Q3AAY6; by sequence model)
- Caulobacter sp. (strain K31): folD, Bifunctional protein FolD (B0T3F7; by sequence model)
- Caulobacter vibrioides (strain ATCC 19089 / CIP 103742 / CB 15) (Caulobacter crescentus): folD, Bifunctional protein FolD (Q9A8Y0; by sequence model)
- Caulobacter vibrioides (strain NA1000 / CB15N) (Caulobacter crescentus): folD, Bifunctional protein FolD (B8H4A3; by sequence model)
- Cellvibrio japonicus (strain Ueda107) (Pseudomonas fluorescens subsp. cellulosa): folD, Bifunctional protein FolD (B3PHG5; by sequence model)
- Cenarchaeum symbiosum (strain A): folD, Bifunctional protein FolD (A0RTU3; by sequence model)
- Cereibacter sphaeroides (strain ATCC 17023 / DSM 158 / JCM 6121 / CCUG 31486 / LMG 2827 / NBRC 12203 / NCIMB 8253 / ATH 2.4.1.) (Rhodobacter sphaeroides): folD, Bifunctional protein FolD (Q3J049; by sequence model)
- Cereibacter sphaeroides (strain ATCC 17025 / ATH 2.4.3) (Rhodobacter sphaeroides): folD, Bifunctional protein FolD (A4WQ13; by sequence model)
- Cereibacter sphaeroides (strain ATCC 17029 / ATH 2.4.9) (Rhodobacter sphaeroides): folD, Bifunctional protein FolD (A3PM50; by sequence model)
- Cereibacter sphaeroides (strain KD131 / KCTC 12085) (Rhodobacter sphaeroides): folD, Bifunctional protein FolD (B9KLK2; by sequence model)
- Chelativorans sp. (strain BNC1): folD, Bifunctional protein FolD (Q11M18; by sequence model)
- Chlamydia abortus (strain DSM 27085 / S26/3) (Chlamydophila abortus): folD, Bifunctional protein FolD (Q5L644; by sequence model)
- Chlamydia caviae (strain ATCC VR-813 / DSM 19441 / 03DC25 / GPIC) (Chlamydophila caviae): folD, Bifunctional protein FolD (Q823G2; by sequence model)
- Chlamydia felis (strain Fe/C-56) (Chlamydophila felis): folD, Bifunctional protein FolD (Q254F7; by sequence model)
- Chlamydia muridarum (strain MoPn / Nigg): folD, Bifunctional protein FolD (Q9PKW1; by sequence model)
- Chlamydia pneumoniae (Chlamydophila pneumoniae): folD, Bifunctional protein FolD (Q9Z8K3; by sequence model)
- Chlamydia trachomatis serovar A (strain ATCC VR-571B / DSM 19440 / HAR-13): folD, Bifunctional protein FolD (Q3KMU3; by sequence model)
- Chlamydia trachomatis serovar D (strain ATCC VR-885 / DSM 19411 / UW-3/Cx): folD, Bifunctional protein FolD (O84081; by sequence model)
- Chlamydia trachomatis serovar L2 (strain ATCC VR-902B / DSM 19102 / 434/Bu): folD, Bifunctional protein FolD (B0B9I6; by sequence model)
- Chlamydia trachomatis serovar L2b (strain UCH-1/proctitis): folD, Bifunctional protein FolD (B0BB65; by sequence model)
- Chlorobium chlorochromatii (strain CaD3): folD, Bifunctional protein FolD (Q3ASI0; by sequence model)
- Chlorobium limicola (strain DSM 245 / NBRC 103803 / 6330): folD, Bifunctional protein FolD (B3ECA6; by sequence model)
- Chlorobium luteolum (strain DSM 273 / BCRC 81028 / 2530) (Pelodictyon luteolum): folD, Bifunctional protein FolD (Q3B4E2; by sequence model)
- Chlorobium phaeobacteroides (strain BS1): folD, Bifunctional protein FolD (B3EJG9; by sequence model)
- Chlorobium phaeobacteroides (strain DSM 266 / SMG 266 / 2430): folD, Bifunctional protein FolD (A1BF67; by sequence model)
- Chlorobium phaeovibrioides (strain DSM 265 / 1930) (Prosthecochloris vibrioformis (strain DSM 265)): folD, Bifunctional protein FolD (A4SER8; by sequence model)
- Chloroflexus aggregans (strain MD-66 / DSM 9485): folD, Bifunctional protein FolD (B8GC39; by sequence model)
- Chloroflexus aurantiacus (strain ATCC 29364 / DSM 637 / Y-400-fl): folD, Bifunctional protein FolD (B9LD23; by sequence model)
- Chloroflexus aurantiacus (strain ATCC 29366 / DSM 635 / J-10-fl): folD, Bifunctional protein FolD (A9WJ10; by sequence model)
- Chloroherpeton thalassium (strain ATCC 35110 / GB-78): folD, Bifunctional protein FolD (B3QUL4; by sequence model)
- Christiangramia forsetii (strain DSM 17595 / CGMCC 1.15422 / KT0803) (Gramella forsetii): folD, Bifunctional protein FolD (A0M554; by sequence model)
- Chromobacterium violaceum (strain ATCC 12472 / DSM 30191 / JCM 1249 / CCUG 213 / NBRC 12614 / NCIMB 9131 / NCTC 9757 / MK): folD, Bifunctional protein FolD (Q7NWQ6; by sequence model)
- Chromohalobacter israelensis (strain ATCC BAA-138 / DSM 3043 / CIP 106854 / NCIMB 13768 / 1H11) (Chromohalobacter salexigens): folD, Bifunctional protein FolD (Q1QVV9; by sequence model)
- Citrobacter koseri (strain ATCC BAA-895 / CDC 4225-83 / SGSC4696): folD, Bifunctional protein FolD (A8AJS4; by sequence model)
- Clavibacter michiganensis subsp. michiganensis (strain NCPPB 382): folD, Bifunctional protein FolD (A5CU17; by sequence model)
- Clavibacter sepedonicus (Clavibacter michiganensis subsp. sepedonicus): folD, Bifunctional protein FolD (B0RDR2; by sequence model)
- Clostridioides difficile (strain 630) (Peptoclostridium difficile): folD, Bifunctional protein FolD (Q189R8; by sequence model)
- Clostridium acetobutylicum (strain ATCC 824 / DSM 792 / JCM 1419 / IAM 19013 / LMG 5710 / NBRC 13948 / NRRL B-527 / VKM B-1787 / 2291 / W): folD, Bifunctional protein FolD (Q97HC9; by sequence model)
- Clostridium beijerinckii (strain ATCC 51743 / NCIMB 8052) (Clostridium acetobutylicum): folD, Bifunctional protein FolD (A6LU44; by sequence model)
- Clostridium botulinum (strain 657 / Type Ba4): folD, Bifunctional protein FolD (C3KT80; by sequence model)
- Clostridium botulinum (strain ATCC 19397 / Type A): folD, Bifunctional protein FolD (A7FT56; by sequence model)
- Clostridium botulinum (strain Alaska E43 / Type E3): folD, Bifunctional protein FolD (B2V4R7; by sequence model)
- Clostridium botulinum (strain Eklund 17B / Type B): folD, Bifunctional protein FolD (B2TRN5; by sequence model)
- Clostridium botulinum (strain Hall / ATCC 3502 / NCTC 13319 / Type A): folD, Bifunctional protein FolD (A5I112; by sequence model)
- Clostridium botulinum (strain Kyoto / Type A2): folD, Bifunctional protein FolD (C1FKP7; by sequence model)
- Clostridium botulinum (strain Langeland / NCTC 10281 / Type F): folD, Bifunctional protein FolD (A7GCL0; by sequence model)
- Clostridium botulinum (strain Loch Maree / Type A3): folD, Bifunctional protein FolD (B1KZC8; by sequence model)
- Clostridium botulinum (strain Okra / Type B1): folD, Bifunctional protein FolD (B1IIW9; by sequence model)
- Clostridium kluyveri (strain ATCC 8527 / DSM 555 / NBRC 12016 / NCIMB 10680 / K1): folD, Bifunctional protein FolD (A5N5B5; by sequence model)
- Clostridium novyi (strain NT): folD, Bifunctional protein FolD (A0Q0A0; by sequence model)
- Clostridium perfringens (strain 13 / Type A): folD, Bifunctional protein FolD (Q8XJD7; by sequence model)
- Clostridium perfringens (strain ATCC 13124 / DSM 756 / JCM 1290 / NCIMB 6125 / NCTC 8237 / Type A): folD, Bifunctional protein FolD (Q0TPD4; by sequence model)
- Clostridium perfringens (strain SM101 / Type A): folD, Bifunctional protein FolD (Q0SS01; by sequence model)
- Clostridium tetani (strain Massachusetts / E88): folD, Bifunctional protein FolD (Q894G6; by sequence model)
- Colwellia psychrerythraea (strain 34H / ATCC BAA-681) (Vibrio psychroerythus): folD2, Bifunctional protein FolD 2 (Q47XL6; by sequence model); folD1, Bifunctional protein FolD 1 (Q47ZE0; by sequence model)
- Coprothermobacter proteolyticus (strain ATCC 35245 / DSM 5265 / OCM 4 / BT): folD, Bifunctional protein FolD (B5Y9D1; by sequence model)
- Corynebacterium aurimucosum (strain ATCC 700975 / DSM 44827 / CIP 107346 / CN-1) (Corynebacterium nigricans): folD, Bifunctional protein FolD (C3PLA3; by sequence model)
- Corynebacterium diphtheriae (strain ATCC 700971 / NCTC 13129 / Biotype gravis): folD, Bifunctional protein FolD (Q6NIZ6; by sequence model)
- Corynebacterium efficiens (strain DSM 44549 / YS-314 / AJ 12310 / JCM 11189 / NBRC 100395): folD, Bifunctional protein FolD (Q8FRU9; by sequence model)
- Corynebacterium glutamicum (strain ATCC 13032 / DSM 20300 / JCM 1318 / BCRC 11384 / CCUG 27702 / LMG 3730 / NBRC 12168 / NCIMB 10025 / NRRL B-2784 / 534): folD, Bifunctional protein FolD (Q8NSM0; by sequence model)
- Corynebacterium glutamicum (strain R): folD, Bifunctional protein FolD (A4QBY8; by sequence model)
- Corynebacterium jeikeium (strain K411): folD, Bifunctional protein FolD (Q4JTI3; by sequence model)
- Coxiella burnetii (strain CbuG_Q212) (Coxiella burnetii (strain Q212)): folD, Bifunctional protein FolD (B6J1Z2; by sequence model)
- Coxiella burnetii (strain CbuK_Q154) (Coxiella burnetii (strain Q154)): folD, Bifunctional protein FolD (B6J5U6; by sequence model)
- Coxiella burnetii (strain Dugway 5J108-111): folD, Bifunctional protein FolD (A9KGQ5; by sequence model)
- Coxiella burnetii (strain RSA 331 / Henzerling II): folD, Bifunctional protein FolD (A9NB47; by sequence model)
- Coxiella burnetii (strain RSA 493 / Nine Mile phase I): folD, Bifunctional protein FolD (Q83EK7; by sequence model)
- Crocosphaera subtropica (strain ATCC 51142 / BH68) (Cyanothece sp. (strain ATCC 51142)): folD, Bifunctional protein FolD (B1WRW8; by sequence model)
- Cronobacter sakazakii (strain ATCC BAA-894) (Enterobacter sakazakii): folD, Bifunctional protein FolD (A7MJZ6; by sequence model)
- Cupriavidus metallidurans (strain ATCC 43123 / DSM 2839 / NBRC 102507 / CH34) (Ralstonia metallidurans): folD, Bifunctional protein FolD (Q1LP48; by sequence model)
- Cupriavidus necator (strain ATCC 17699 / DSM 428 / KCTC 22496 / NCIMB 10442 / H16 / Stanier 337) (Ralstonia eutropha): folD, Bifunctional protein FolD (Q0KBW5; by sequence model)
- Cupriavidus pinatubonensis (strain JMP 134 / LMG 1197) (Cupriavidus necator (strain JMP 134)): folD, Bifunctional protein FolD (Q472L4; by sequence model)
- Cupriavidus taiwanensis (strain DSM 17343 / BCRC 17206 / CCUG 44338 / CIP 107171 / LMG 19424 / R1) (Ralstonia taiwanensis (strain LMG 19424)): folD, Bifunctional protein FolD (B3R4L6; by sequence model)
- Cutibacterium acnes (strain DSM 16379 / KPA171202) (Propionibacterium acnes): folD, Bifunctional protein FolD (Q6A6Z2; by sequence model)
- Cyanothece sp. (strain PCC 7425 / ATCC 29141): folD, Bifunctional protein FolD (B8HXS0; by sequence model)
- Cytophaga hutchinsonii (strain ATCC 33406 / DSM 1761 / CIP 103989 / NBRC 15051 / NCIMB 9469 / D465): folD, Bifunctional protein FolD (Q11UD1; by sequence model)
- Dechloromonas aromatica (strain RCB): folD, Bifunctional protein FolD (Q47IX6; by sequence model)
- Dehalococcoides mccartyi (strain ATCC BAA-2100 / JCM 16839 / KCTC 5957 / BAV1): folD, Bifunctional protein FolD (A5FRF1; by sequence model)
- Dehalococcoides mccartyi (strain ATCC BAA-2266 / KCTC 15142 / 195) (Dehalococcoides ethenogenes (strain 195)): folD1, Bifunctional protein FolD (Q3Z8K6; by sequence model)
- Dehalococcoides mccartyi (strain CBDB1): folD, Bifunctional protein FolD (Q3ZX43; by sequence model)
- Deinococcus geothermalis (strain DSM 11300 / CIP 105573 / AG-3a): folD2, Bifunctional protein FolD 2 (Q1J0I3; by sequence model); folD1, Bifunctional protein FolD 1 (Q1J118; by sequence model)
- Deinococcus radiodurans (strain ATCC 13939 / DSM 20539 / JCM 16871 / CCUG 27074 / LMG 4051 / NBRC 15346 / NCIMB 9279 / VKM B-1422 / R1): folD, Bifunctional protein FolD (Q9RW02; by sequence model)
- Delftia acidovorans (strain DSM 14801 / SPH-1): folD, Bifunctional protein FolD (A9BWT7; by sequence model)
- Desulfatibacillum aliphaticivorans: folD, Bifunctional protein FolD (B8FLE5; by sequence model)
- Desulfitobacterium hafniense (strain Y51): folD2, Bifunctional protein FolD 2 (Q24UZ7; by sequence model); folD1, Bifunctional protein FolD 1 (Q24ZZ6; by sequence model)
- Desulforamulus reducens (strain ATCC BAA-1160 / DSM 100696 / MI-1) (Desulfotomaculum reducens): folD, Bifunctional protein FolD (A4J3F5; by sequence model)
- Desulforapulum autotrophicum (strain ATCC 43914 / DSM 3382 / VKM B-1955 / HRM2) (Desulfobacterium autotrophicum): folD, Bifunctional protein FolD (C0QAY0; by sequence model)
- Desulfosudis oleivorans (strain DSM 6200 / JCM 39069 / Hxd3) (Desulfococcus oleovorans): folD, Bifunctional protein FolD (A8ZTQ4; by sequence model)
- Desulfotalea psychrophila (strain LSv54 / DSM 12343): folD, Bifunctional protein FolD (Q6ALZ5; by sequence model)
- Desulfovibrio desulfuricans (strain ATCC 27774 / DSM 6949 / MB): folD, Bifunctional protein FolD (B8J466; by sequence model)
- Dichelobacter nodosus (strain VCS1703A): folD, Bifunctional protein FolD (A5EX57; by sequence model)
- Dictyoglomus thermophilum (strain ATCC 35947 / DSM 3960 / H-6-12): folD, Bifunctional protein FolD (B5YA73; by sequence model)
- Dictyoglomus turgidum (strain DSM 6724 / Z-1310): folD, Bifunctional protein FolD (B8E335; by sequence model)
- Dinoroseobacter shibae (strain DSM 16493 / NCIMB 14021 / DFL 12): folD, Bifunctional protein FolD (A8LIR3; by sequence model)
- Drosophila melanogaster (Fruit fly): pug, C-1-tetrahydrofolate synthase, cytoplasmic (O96553; by similarity)
- Ectopseudomonas mendocina (strain ymp) (Pseudomonas mendocina): folD1, Bifunctional protein FolD 1 (A4XTZ3; by sequence model); folD2, Bifunctional protein FolD 2 (A4XXZ2; by sequence model); folD3, Bifunctional protein FolD 3 (A4XY05; by sequence model)
- Edwardsiella ictaluri (strain 93-146): folD, Bifunctional protein FolD (C5B8V3; by sequence model)
- Ehrlichia canis (strain Jake): folD, Bifunctional protein FolD (Q3YRE3; by sequence model)
- Ehrlichia chaffeensis (strain ATCC CRL-10679 / Arkansas): folD, Bifunctional protein FolD (Q2GHD8; by sequence model)
- Ehrlichia ruminantium (strain Gardel): folD, Bifunctional protein FolD (Q5FG00; by sequence model)
